Definition of the nature and hapten threshold of the Beta-lactam antigen required for T cell activation in vitro and in patients
Definition of the nature and hapten threshold of the β-lactam antigen required for T cell activation in vitro and in patients. Xiaoli Meng, et al. J Immunol. ;198(11):4217-4227. PMC5444528, Figure 1

(A) Scheme showing the synthetic pathway for piperacillin modified K541 peptide ATK(Pip)EQLK. (B) MS/MS spectra of synthetic peptide ATK(Pip)EQLK with characteristic fragment ions from piperacillin circled.
